Kv4.2-Kchip3 channel complex
Rattus norvegicus, CORUM

Immunohistochemical and immunofluorescence data show that there is preferential codistribution of Kv4.2 with KChIPs 2, 3, and 4 and preferential codistribution of Kv4.3 with KChIP1.

Functions: cation transmembrane transporter activity; cation transport; ion channel activity; action potential; neuronal action potential propagation; neuronal action potential; plasma membrane
Cell line: brain, hippocampal membranes
Purification: coimmunoprecipitation
Reference: PMID 15356203

Subunits (2):
- Kcnd2 (potassium voltage-gated channel subfamily D member 2): Potassium voltage-gated channel subfamily D member 2
- Kcnip3 (potassium voltage-gated channel interacting protein 3): Calsenilin
